pelp1 modulation of estrogen receptor activity

Organism: Homo sapiens
Source: BioCarta (as imported by the Pathway Interaction Database) pelp1pathway

Outcomes:
- cell proliferation: activators (+): Estrogen/ER alpha/PELP1/SRC

Steps (the source gives no order; links and order are inferred where one step's product is used by another):

Step 1. Complex assembly
ER alpha (ESR1) + Estrogen → Estrogen/ER alpha
Where:
  Estrogen/ER alpha = complex of Estrogen, ER alpha (ESR1)
Next: step 2

Step 2. Complex assembly
PELP1 [cytoplasm] + Estrogen/ER alpha → Estrogen/ER alpha/PELP1
Where:
  Estrogen/ER alpha/PELP1 = complex of Estrogen, PELP1, ER alpha (ESR1)
Next: step 3

Step 3. Complex assembly
SRC + Estrogen/ER alpha/PELP1 → Estrogen/ER alpha/PELP1/SRC
Where:
  Estrogen/ER alpha/PELP1/SRC = complex of Estrogen, PELP1, SRC, ER alpha (ESR1)
Next: cell proliferation

Step 4. Transport
PELP1 [cytoplasm] → PELP1 [nucleus]
Next: step 5, step 6

Step 5. Complex assembly
PELP1 + histone acetyltransferase (CREBBP) → PELP1/CBP
Location: nucleus
Where:
  PELP1/CBP = complex of PELP1, histone acetyltransferase (CREBBP)

Step 6. Complex assembly
PELP1 + p300 (EP300) → PELP1/p300
Location: nucleus
Where:
  PELP1/p300 = complex of PELP1, p300 (EP300)

Members (5): CREBBP, EP300, ESR1, PELP1, SRC